Beta-Hydroxybutyrate: A Dual Function Molecular and Immunological Barrier Function Regulator
Beta-Hydroxybutyrate: A Dual Function Molecular and Immunological Barrier Function Regulator. Jiancheng Qi, et al. Front Immunol. 2022;13:805881. PMC9243231, F2

The physiological processes that BHB direct regulates. (A) BHB across the plasma membrane enters the nucleus and inhibits HDACs, which participate in the deacetylation of histone and nonhistone proteins, resulting in the increased expression of the claudin-5 gene in the cardiovascular endothelial cells. (B) BHB that enters the nucleus was activated into acetylated BHB and then β-hydroxybutyrates histone and nonhistone proteins, resulting in the increased expression of Foxo1 and Ppargc1a gene in the CD8+ T cells. (C) BHB holds back the K+ channel in the plasma membrane, which maintains the cytoplasmic K+ concentration and inhibits the activation of the NLRP3 inflammasome. BHB activates HCAR2, a seven-transmembrane G-protein coupled receptor of the Gi family, and inhibits the activity of the AC/cAMP/PKA signaling pathway. (D) the inhibition of the AC/cAMP/PKA signaling pathway decreases the mitochondrial membrane potential and promotes the transcription of M2-related genes in intrahepatic macrophages. (E) the inhibition of the AC/cAMP/PKA signaling pathway also inhibits the activation of NF-κB, consequently inhibiting the expression of pro-inflammatory genes in primary rat microglial cells. (F) the oxidation of BHB in the mitochondrion closes the channel proteins in the mitochondrial intima, which inhibits the outflow of ROS. BHB, β-hydroxybutyrate; BHBtion, β-hydroxybutyration; MCT, monocarboxylate transporter; HCAR2, hydroxycarboxylic acid receptor 2; HDACs, histone deacetylases; Ac, acetyl group; His/non-His, histone/nonhistone proteins; AC, adenylate cyclase; cAMP, cyclic adenosine monophosphate; PKA, protein kinase A; NF-κB, nuclear factor kappa-B; Ac-CoA, acetyl coenzyme A; TCA, tricarboxylic acid cycle; ROS, reactive oxygen species; ATP, adenosine triphosphate; ATPase, ATP synthase.

Automatic matches of the figure's words to Mus musculus gene names (unchecked): Nlrp3, ac, Foxo1
